One subsystem of Published model iJS747, a genome-scale metabolic model of Geobacter sulfurreducens PCA: 1 reaction and 4 genes.
The model file names no subsystems; reactions are grouped by the subsystem or pathway that their identifiers have in BiGG, VMH, KEGG or MetaCyc, so a group may be only a fragment of its pathway.

- 2 h [cytoplasm] + mql7 [cytoplasm] + 0.5 o2 [cytoplasm] => h2o [cytoplasm] + 2 h [extracellular] + mqn7 [cytoplasm]. menaquinol oxidase (7:1 protons), encoded by GSU0222 and GSU0221 and GSU0219 and GSU0220.

Subsystem: Membrane bioenergetics